Pathway figure: Comparative Genomics and Metabolomics Analyses of Clavulanic Acid-Producing Streptomyces Species Provides Insight Into Specialized Metabolism
Paper: Comparative Genomics and Metabolomics Analyses of Clavulanic Acid-Producing Streptomyces Species Provides Insight Into Specialized Metabolism. Nader F. AbuSara, et al. Front Microbiol. 2019;10:2550. PMC6856088, F1
Possible Homo sapiens genes, matched automatically to the figure's text: CAD, TYRP1

Caption: The S. clavuligerus clavulanic acid and 5S clavam biosynthetic pathways. The pathway is depicted in three parts: the central green box represents the steps shared between CA and 5S clavam biosynthesis, whereas the pink (left) and yellow (right) boxes indicate the late steps specific for CA or 5S clavam production, respectively. The solid arrows represent known reactions and broken arrows indicate uncharacterized steps, which could potentially involve more than one unknown gene product/enzyme. The names of core biosynthetic enzymes (blue) catalyzing known reactions and the respective gene(s) encoding them (red) are included where applicable. The stereochemistries (R/S) of the intermediates/products are also included along with their names. The identities of the gene clusters involved in each stage of biosynthesis is indicated at the bottom of the figure. Note that the shared part of the pathway (green) involves substitutable isozymes (CeaS, Bls, Cas, and Pah), which are encoded by two sets of genes (1 and 2) residing in three separate gene clusters. Additional genes from the respective clusters for which exact biosynthetic functions have not been assigned are not shown to simply interpretation.
